EC 3.1.1.6: acetylesterase

Reaction catalysed:
- an acetyl ester + H2O = an aliphatic alcohol + acetate + H(+)
Other names: C-esterase (in animal tissues)
Class: Hydrolases (EC 3.-.-.-) > Acting on ester bonds (EC 3.1.-.-) > Carboxylic ester hydrolases (EC 3.1.1.-)
Rhea reactions: an acetyl ester + H2O = an aliphatic alcohol + acetate + H(+) (RHEA:12957)

Swiss-Prot proteins (21 in 11 organisms):
- Bos taurus (Bovine): AADAC (Q0P5B7), ABHD2 (Q5EA42), CEL (P30122)
- Danio rerio (Zebrafish) (Brachydanio rerio): abhd2a (Q802V6), abhd2b (Q05AK6)
- Homo sapiens (Human): AADAC (P22760), ABHD2 (P08910), CEL (P19835)
- Macaca fascicularis (Crab-eating macaque) (Cynomolgus monkey): ABHD2 (Q4R2Y9)
- Mus musculus (Mouse): Aadac (Q99PG0), Abhd2 (Q9QXM0), Cel (Q64285)
- Mycobacterium tuberculosis (strain ATCC 25618 / H37Rv): Rv1075c (O53423), PE11 (Q79FR5), tesA (P9WQD5)
- Oryctolagus cuniculus (Rabbit): AADAC (Q7M370)
- Rattus norvegicus (Rat): Aadac (Q9QZH8), Cel (P07882)
- Thermothelomyces thermophilus (Myceliophthora thermophila): aes1 (T2FKR1)
- Thermothelomyces thermophilus (strain ATCC 42464 / BCRC 31852 / DSM 1799) (Sporotrichum thermophile): aes1 (G2QJ27)
- Trichoderma reesei (Filamentous fungus) (Hypocrea jecorina): aes1 (A7J2C6)
